# ATP-dependent RNA helicase rhlE (rhlE, b0797, UniProt P25888)

Organism: Escherichia coli K-12 MG1655
EC: 3.6.4.13
Location: Cytoplasmic
General function: Replication, recombination and repair
Specific function: Acts as an ATP-dependent RNA helicase, able to unwind ds-RNA

## Metabolites
Adenosine triphosphate; ADP; Inorganic phosphate; Water

## Gene Ontology
Function: adenyl nucleotide binding; adenyl ribonucleotide binding; ATP binding; ATP-dependent helicase activity; ATPase activity; ATPase activity, coupled; binding; catalytic activity; helicase activity; hydrolase activity; hydrolase activity, acting on acid anhydrides; hydrolase activity, acting on acid anhydrides, in phosphorus-containing anhydrides; nucleic acid binding; nucleoside binding; nucleoside-triphosphatase activity; purine nucleoside binding; pyrophosphatase activity

## References
PMID 15196029, PMID 9278503, PMID 16738553, PMID 1931833, PMID 8037924, PMID 8905232, PMID 10361280